Phf1 (MGI:MGI:98647)
Organism: Mus musculus
Type: Gene Ontology causal activity model

Other statements:
- Phf1 (part of ESC/E(Z) complex (part of testis)) [PMID 31451685]